Toll pathway in fruit fly and the Toll-like receptor (TLR) 4 pathway in the mouse
Nuclear Factor-Kappa B and Alzheimer Disease, Unifying Genetic and Environmental Risk Factors from Cell to Humans. Simon Vann Jones, et al. Front Immunol. 2017;8:1805. PMC5732234, Figure 1

The Toll pathway in fruit fly and the Toll-like receptor (TLR) 4 pathway in the mouse. (A) The Toll pathway in Drosophila melanogaster detects Gram-positive bacteria and fungi is activated through an endogenous ligand, namely Nerve Growth Factor-related cytokine Spaetzle (SPZ) which is processed by Spaetzle-processing enzyme (SPE). Toll receptor activation results in the recruitment of the adaptor proteins namely myeloid differentiation primary response 88 (dMyD88), Tube, and Pelle, which promotes signaling to Cactus and its ankyrin-repeat domains. Cactus is bound to the nuclear factor-kappa B (NF-κB) transcription factors dorsal-related immunity factor (DIF) and Dorsal and following activation of the pathway, it is phosphorylated and degraded. The above signaling events result in the nuclear translocation of DIF or Dorsal that stimulate the transcriptional upregulation of antimicrobial peptide (AMP) genes, such as Drosomycin. (B). TLR4 receptor in M. musculus detects lipopolysaccharides (LPS) from Gram-negative bacteria. Myeloid differentiation primary response 88 (MyD88) is recruited with Interleukin-1 receptor-associated kinases 1 and 4 (IRAK1, IRAK4), receptor-interacting protein 1 (RIP1), and tumor necrosis factor (TNF) receptor-associated factor 6 (TRAF6). TRAF6 is self-ubiquitinated in order to recruit transforming growth factor beta (TGF-β) activated kinase 1 (TAK1) and TAK1-associated binding proteins 1 and 2 (TAB1 and TAB2). The latter leads to the activation of the IκB kinase (IKK) complex that in turns phosphorylates the inhibitor of NF-κB (IκB). This leads to the release of NF-κB that translocates to the nucleus and initiates the transcriptional induction of inflammatory and immune response related genes. This leads to the translocation of the NF-κB transcription factors p50 and p65 to the nucleus, which in turns initiates the transcriptional induction of inflammatory and immune response related genes.

Text mining of the figure suggests these Homo sapiens genes: MYD88, IRAK4, IRAK1, TRAF6
